Organism: Homo sapiens
Source: DisGeNet, disease

Members (4):
- FGF7, KLK3, PRL, SRD5A2

Category: Benign prostatic hypertrophy